# GabR regulon

Organism: Erwinia amylovora ATCC 49946
Source: RegPrecise 3
Regulator type: Transcription factor
Size: 4 genes in 1 operons
Method: comparative genomics reconstruction; positions are relative to the first gene's start codon

Regulated operons:
Operon gabT-gbtD-gbtB-gbtC
  Site: TTGGTTCC-(15)-CTGGCTCT-(7)-AAAACCCC at -181 (score 10.4)
  gabT (EAM_2305): Gamma-aminobutyrate:alpha-ketoglutarate aminotransferase (EC 2.6.1.19)
  gbtD (EAM_2306): Predicted gamma-aminobutyrate ABC transporter, periplasmic binding protein
  gbtB (EAM_2307): Predicted gamma-aminobutyrate ABC transporter, permease component
  gbtC (EAM_2308): Predicted gamma-aminobutyrate ABC transporter, permease component

Biological process: Gamma-aminobutyrate utilization
Effector: Gamma-aminobutyric acid
Regulator family: GntR/MocR
Regulator locus tag: EAM_2304
Regulog: GabR - Enterobacteriales
